# Severing of microtubule, KIF2A
KEGG network element N01840, Homo sapiens
Type: Reference

Definition
KIF2A -| (TUBA+TUBB)

Steps
1. KIF2A inhibits (TUBA+TUBB) ((TUBA1A, TUBA1B, TUBA1C, TUBA3C, TUBA3D, TUBA3E, TUBA4A, TUBA8)+(TUBB, TUBB1, TUBB2A, TUBB2B, TUBB3, TUBB4A, TUBB4B, TUBB6, TUBB8)).

Genes
- KIF2A; kinesin family member 2A (GeneID 3796)
- TUBA1A; tubulin alpha 1a (GeneID 7846)
- TUBA1B; tubulin alpha 1b (GeneID 10376)
- TUBA1C; tubulin alpha 1c (GeneID 84790)
- TUBA3C; tubulin alpha 3c (GeneID 7278)
- TUBA3D; tubulin alpha 3d (GeneID 113457)
- TUBA3E; tubulin alpha 3e (GeneID 112714)
- TUBA4A; tubulin alpha 4a (GeneID 7277)
- TUBA8; tubulin alpha 8 (GeneID 51807)
- TUBB; tubulin beta class I (GeneID 203068)
- TUBB1; tubulin beta 1 class VI (GeneID 81027)
- TUBB2A; tubulin beta 2A class IIa (GeneID 7280)
- TUBB2B; tubulin beta 2B class IIb (GeneID 347733)
- TUBB3; tubulin beta 3 class III (GeneID 10381)
- TUBB4A; tubulin beta 4A class IVa (GeneID 10382)
- TUBB4B; tubulin beta 4B class IVb (GeneID 10383)
- TUBB6; tubulin beta 6 class V (GeneID 84617)
- TUBB8; tubulin beta 8 class VIII (GeneID 347688)

Network maps
- Cytoskeleton in neurons (nt06541)

References
- Sanchez-Huertas C and Herrera E. With the Permission of Microtubules: An Updated Overview on Microtubule Function During Axon Pathfinding. Front Mol Neurosci 14:759404 (2021) doi:10.3389/fnmol.2021.759404
- Homma N et al. Kinesin superfamily protein 2A (KIF2A) functions in suppression of collateral branch extension. Cell 114:229-39 (2003) doi:10.1016/s0092-8674(03)00522-1
- Poirier K et al. Mutations in TUBG1, DYNC1H1, KIF5C and KIF2A cause malformations of cortical development and microcephaly. Nat Genet 45:639-47 (2013) doi:10.1038/ng.2613
